Other reactions (part 9 of 10)

ModelSEED model template for Gram-negative bacteria, version 7. Each reaction is followed by the functional roles that bring it into a model.

NADPH + O2 + H+ + Cholesterol => H2O + NADP + Cholesterol-5alpha,6alpha-epoxide (rxn11556; conditional)
O2 + D-Arabinono-1,4-lactone => H2O2 + H+ + Dehydro-D-arabinono-1,4-lactone (rxn11561; conditional)
beta-Carotene <=> Lycopene (rxn11573; gapfilling)
UDP-L-rhamnose + Flavonol 3-O-D-glucoside <=> UDP + Flavonol 3-O-rutinoside (rxn11579; conditional)
dATP + Depurinated DNA <=> Deoxyribose triphosphate + DNA adenine (rxn11580; conditional)
L-Glutamine + D-Glutamyl-peptide <=> NH3 + 5-L-Glutamyl-D-glutamyl-peptide (rxn11585; conditional)
Acetyl-CoA + N-Hydroxyarylamine => CoA + N-(Acetyloxy)benzenamine (rxn11588; conditional)
NAD + 2-Dehydro-3-deoxy-D-xylonate <=> NADH + H+ + 5-Hydroxy-2,4-dioxopentanoate (rxn11600; gapfilling)
H+ + Methanol + 5-Hydroxybenzimidazolylcob(I)amide <=> H2O + Co-Methyl-Co-5-hydroxybenzimidazolylcobamide (rxn11601; conditional)
UDP-N-acetylglucosamine + beta-D-Galactosyl-1,3-(N-acetyl-beta-D-glucosaminyl-1,6)-N-acetyl-D- galactosaminyl-R <=> UDP + N-Acetyl-beta-D-glucosaminyl-1,3-beta-D-galactosyl-1,3-(N-acetyl- beta-D-glucosaminyl-1,6)-N-acetyl-D-galactosaminyl-R (rxn11613; conditional)
NADPH + O2 + H+ + 19-Hydroxyandrostenedione => 2 H2O + NADP + 19-Oxoandrostendione (rxn11616; gapfilling)
H2O + 5,6beta-Epoxy-5beta-cholestane <=> 5alpha-Cholestan-5alpha,6beta-diol (rxn11622; conditional)
H2O + 5,6alpha-Epoxy-5alpha-cholestane <=> 5alpha-Cholestan-5alpha,6beta-diol (rxn11623; conditional)
H2O + 2 O2 + Adenosine => 2 H2O2 + H+ + 9-Riburonosyladenine (rxn11659; conditional)
H2O + O2 + 5'-Dehydroadenosine => H2O2 + H+ + 9-Riburonosyladenine (rxn11660; conditional)
NADH + O2 + 3beta-Hydroxy-4beta-methyl-5alpha-cholest-7-ene-4alpha-carbaldehyde => H2O + NAD + 3beta-Hydroxy-4beta-methyl-5alpha-cholest-7-ene-4alpha-carboxylate (rxn11661; conditional)
O2 + 2 5'-Oxoinosine => 2 H+ + 2 9-Riburonosylhypoxanthine (rxn11662; conditional)
H2O + NH3 + Acetylphosphate + trdox => Phosphate + Glycine + H+ + trdrd (rxn11676; conditional)
  requires: Glycine reductase component B beta subunit (EC 1.21.4.2) AND Glycine reductase component B gamma subunit (EC 1.21.4.2) AND Glycine reductase component B alpha subunit (EC 1.21.4.2)
H2O + Methanamine + Acetylphosphate + trdox => Phosphate + H+ + Sarcosine + trdrd (rxn11677; conditional)
H2O + Acetylphosphate + (CH3)3N + trdox => Phosphate + H+ + BET + trdrd (rxn11678; conditional)
dGTP + Depurinated DNA <=> Deoxyribose triphosphate + DNA containing guanine (rxn11679; conditional)
D-Threonine <=> Glycine + Acetaldehyde (rxn11729; conditional)
ATP + 2-Oxoglutarate + H2CO3 => ADP + Phosphate + H+ + Oxalosuccinate (rxn11735; conditional)
NADPH + O2 + H+ + Androstenedione => H2O + NADP + Testololactone (rxn11739; conditional)
NADPH + O2 + 17alpha-Hydroxyprogesterone => H2O + NADP + Acetate + Androstenedione (rxn11740; conditional)
Squalene 2,3-oxide <=> Euphol (rxn11887; gapfilling)
0.000129 lipopolysaccharide (Ecoli) + 0.000505 Peptidoglycan polymer (n subunits) <=> 0.000505 Peptidoglycan polymer (n-1 subunits) + Gram negative cell wall (rxn11922; gapfilling)
1.25e-05 tcam + 0.000168 Peptidoglycan polymer (n subunits) + 1.99e-05 glycerol teichoic acid (n=45), linked, unsubstituted + 1.44e-05 glycerol teichoic acid (n=45), linked, D-ala substituted + 1.07e-05 glycerol teichoic acid (n=45), linked, glucose substituted + 0.167 Lipoteichoic acid content <=> 0.000213 Peptidoglycan polymer (n-1 subunits) + Gram positive cell wall (rxn11923; gapfilling)
H2O + Pyrroloquinoline-quinone + Betaine aldehyde <=> H+ + BET + PQQH2 (rxn11931; gapfilling)
FAD + H+ + Glycolate <=> Glyoxalate + FADH2 (rxn11933; gapfilling)
Pyrroloquinoline-quinone + Choline <=> Betaine aldehyde + PQQH2 (rxn11935; gapfilling)
2-Oxoglutarate + D-Lysine <=> L-Glutamate + 2-Oxo-6-aminocaproate (rxn11943; conditional)
O2 + 2 PQQH2 => 2 H2O + 2 Pyrroloquinoline-quinone (rxn11945; gapfilling)
UDP-glucose + H+ + Indoleacetate <=> UDP + Indole-3-acetyl-beta-1-D-glucoside (rxn11976; gapfilling)
Acetyl-CoA + Histone-L-lysine => CoA + Acetylhistone (rxn11984; conditional)
NADPH + O2 + H+ + p-Cresol => H2O + NADP + 4-Methylcatechol (rxn11985; conditional)
6-Hydroxyhexan-6-olide <=> H+ + 6-Oxohexanoate (rxn12004; gapfilling)
Acetyl-CoA + 2 H+ + Corrinoid <=> CoA + CO + Methylcorrinoid (rxn12080; conditional)
  requires: CO dehydrogenase/acetyl-CoA synthase, acetyl-CoA synthase subunit (EC 2.3.1.169)
NADPH + H+ + H2 + 2 Cinchoninone => NADP + Cinchonine + Cinchonidine (rxn12136; gapfilling)
NADPH + H+ + H2 + 2 Quinidinone => NADP + Quinine + Quinidine (rxn12137; gapfilling)
D-Glucose + H+ + Phosphoramidate <=> NH3 + Glucose-1-phosphate (rxn12157; conditional)
ADP + Glucose-1-phosphate => Phosphate + ADPglucose (rxn12158; conditional)
Acetyl-CoA + L-Menthol => CoA + Menthyl acetate (rxn12171; conditional)
Acetyl-CoA + (+)-Neomenthol => CoA + Neomenthyl acetate (rxn12172; conditional)
Acetyl-CoA + d-Borneol => CoA + Bornyl acetate (rxn12173; conditional)
H2O + D-fructose-1-phosphate => Phosphate + D-Fructose (rxn12188; conditional)
L-Malate + Q <=> Oxaloacetate + QH2 (rxn12196; gapfilling)
D-Glucose + Pyrroloquinoline-quinone <=> Gluconolactone + PQQH2 (rxn12200; gapfilling)
FADH2 + Q <=> FAD + H+ + QH2 (rxn12212; gapfilling)
NADH + L-Serine + H+ + Tetrahydropteroyltri-L-glutamate <=> H2O + NAD + Glycine + 5-Methyltetrahydropteroyltri-L-glutamate (rxn12215; gapfilling)
2 ATP + 2 L-Glutamate + Tetrahydrofolate => 2 ADP + 2 Phosphate + 2 H+ + Tetrahydropteroyltri-L-glutamate (rxn12216; gapfilling)
Formaldehyde + Tetrahydrofolate <=> H2O + 5-10-Methylenetetrahydrofolate (rxn12217; gapfilling)
FAD + 3,4-dihydroxyphenylpropionyl-coa <=> Caffeoyl-CoA + FADH2 (rxn12228; gapfilling)
H2O + propane amide <=> NH3 + Propionate (rxn12230; gapfilling)
O2 + 1-Octanal + FMNH2 => H2O + FMN + 2 H+ + octanoate (rxn12232; gapfilling)
H2O + NAD + 1-Octanal <=> NADH + 2 H+ + octanoate (rxn12234; gapfilling)
H2O + benzylacetate <=> Acetate + H+ + Phenylcarbinol (rxn12237; gapfilling)
NAD + 4-Hydroxy-benzylalcohol <=> NADH + H+ + p-Hydroxybenzaldehyde (rxn12239; gapfilling)
H2O + H+ + Caffeoyl-CoA <=> 3,4-dihydroxyphenyl-beta-hydroxypropionyl-coa (rxn12241; gapfilling)
4-hydroxyphenyl-beta-hydroxypropionyl-coa <=> Acetyl-CoA + H+ + p-Hydroxybenzaldehyde (rxn12248; gapfilling)
FAD + 2 H+ + Pimeloyl-CoA <=> FADH2 + 6-Carboxyhex-2-enoyl-CoA (rxn12249; gapfilling)
FAD + H+ + Glutaryl-CoA <=> FADH2 + Glutaconyl-1-CoA (rxn12264; gapfilling)
ATP + CoA + Valerate => PPi + AMP + Pentanoyl-CoA (rxn12287; gapfilling)
ATP + CoA + Hexanoate => PPi + AMP + H+ + Hexanoyl-CoA (rxn12288; gapfilling)
FAD + H+ + D-Lactate <=> Pyruvate + FADH2 (rxn12293; gapfilling)
L-Lactate + Q <=> Pyruvate + QH2 (rxn12294; gapfilling)
Q + tricarballylate <=> cis-Aconitate + QH2 (rxn12302; gapfilling)
UDP-glucose + beta-D-Glucose 6-phosphate <=> UDP + Trehalose 6-phosphate (rxn12303; gapfilling)
NADPH + H+ + Palmitoyl-CoA => NADP + CoA + Hexadecanal (rxn12352; gapfilling)
Nitrate + Ubiquinol-8 <=> H2O + Nitrite + Ubiquinone-8 (rxn12498; gapfilling)
S-Adenosyl-L-methionine + L-Glutamine <=> S-Adenosyl-homocysteine + H+ + N5-Methyl-L-glutamine (rxn12661; gapfilling)
Pyruvate + L-Arginine <=> L-Alanine + 2-Oxoarginine (rxn12670; gapfilling)
H2O + Caffeoyl-CoA <=> Acetyl-CoA + H+ + Protocatechualdehyde (rxn12674; gapfilling)
H2O + Feruloyl-CoA <=> Acetyl-CoA + Vanillin (rxn12677; gapfilling)
mucolactone <=> 3-oxoadipate-enol-lactone (rxn12679; gapfilling)
H2O + NAD + Protocatechualdehyde <=> NADH + H+ + Protocatechuate (rxn12681; gapfilling)
O2 + Gallate => 2 H+ + 4-oxalomesaconate (keto form) (rxn12706; gapfilling)
4-oxalcitromalate <=> Pyruvate + Oxaloacetate (rxn12707; gapfilling)
H2O + 4-Carboxy-2-hydroxyhexa-2,4-dienedioate <=> 4-oxalcitromalate (rxn12708; gapfilling)
4-oxalomesaconate (keto form) <=> 4-Carboxy-2-hydroxyhexa-2,4-dienedioate (rxn12709; gapfilling)
H2O + FAD + H+ + Dimethylglycine <=> Formaldehyde + Sarcosine + FADH2 (rxn12739; gapfilling)
2-Oxoglutarate + Cadaverine <=> H2O + L-Glutamate + Piperideine (rxn12741; gapfilling)
2 H2O + NAD + Piperideine <=> NADH + 2 H+ + 5-Aminopentanoate (rxn12742; gapfilling)
2-Oxoglutarate + D-Lysine <=> D-Glutamate + 2-Oxo-6-aminocaproate (rxn12743; gapfilling)
Pyruvate + D-Lysine <=> D-Alanine + 2-Oxo-6-aminocaproate (rxn12744; gapfilling)
3-Oxoadipyl-CoA + H2 => 5 H+ + (3S)-3-Hydroxyadipyl-CoA (rxn12773; gapfilling)
NAD + CoA + 2-Oxobutyrate <=> NADH + CO2 + Propionyl-CoA (rxn12777; gapfilling)
H2O + ATP + 2 NAD + H2S + Dethiobiotin => 2 NADH + PPi + AMP + 3 H+ + BIOT (rxn12868; gapfilling)
2 H2O + 2 ATP + CO2 + L-Glutamine => 2 ADP + Phosphate + L-Glutamate + 3 H+ + Carbamoylphosphate (rxn12881; gapfilling)
2 Cytochrome c3+ + Lactate <=> Pyruvate + 2 H+ + 2 Cytochrome c2+ (rxn12893; gapfilling)
H2O + ATP + CO2 + Urea => ADP + Phosphate + 2 H+ + Allophanate (rxn12897; gapfilling)
NADPH + O2 + 5,7,24(28)-Ergostatrienol => 2 H2O + NADP + 5,7,22,24(28)-Ergostatetraenol (rxn12919; gapfilling)
CoA + Decanoyl-ACP <=> Decanoyl-CoA + ACP (rxn12931; gapfilling)
CoA + Dodecanoyl-ACP <=> Lauroyl-CoA + ACP (rxn12933; gapfilling)
H2O + (R)-S-Lactoylglutathione <=> GSH + H+ + Lactate (rxn12983; gapfilling)
ATP + beta-D-Glucose => ADP + H+ + D-glucose-6-phosphate (rxn12995; gapfilling)
6 ATP + L-Inositol => 6 ADP + Phytate (rxn13012; gapfilling)
NADH + alpha-D-Glutamyl phosphate => NAD + Phosphate + L-Glutamate5-semialdehyde (rxn13071; gapfilling)
NADPH + alpha-D-Glutamyl phosphate => NADP + Phosphate + L-Glutamate5-semialdehyde (rxn13072; gapfilling)
3 H2O + GTP => 3 Phosphate + 3 H+ + Guanosine (rxn13139; gapfilling)
3 H2O + dGTP => 3 Phosphate + 3 H+ + Deoxyguanosine (rxn13140; gapfilling)
H2O + NAD + L-Threonine <=> NADH + Acetate + Glycine + 2 H+ (rxn13143; gapfilling)
H2O + Pyruvate + H+ + Glyceraldehyde3-phosphate => Phosphate + CO2 + 1-Deoxy-D-xylulose (rxn13147; gapfilling)
2 O2 + 2 CoA + 2 CO2 + Pimeloyl-CoA => 2 H2O + 2 H+ + 3 Malonyl-CoA (rxn13149; gapfilling)
2 H2O + ATP + 10-Formyltetrahydrofolate => O2 + ADP + Phosphate + H+ + 5-Methyltetrahydrofolate (rxn13150; gapfilling)
H2O + 3-Hydroxykynurenine <=> L-Alanine + H+ + 3-Hydroxyanthranilate (rxn13182; gapfilling)
S-Adenosyl-L-methionine + 3-Isopropylmalate <=> S-Adenosyl-homocysteine + 3-isopropylmalate-methyl-ester (rxn13200; gapfilling)
H+ + 3-Methyl-2-oxobutanoate => CO2 + 2-methylpropanal (rxn13203; gapfilling)
H+ + 4MOP => CO2 + 3-Methylbutanal (rxn13209; gapfilling)
2 Acetaldehyde <=> ACTN (rxn13211; gapfilling)
H2O + Isoamyl acetate <=> Acetate + H+ + Isoamyl alcohol (rxn13215; gapfilling)
H2O + isobutyl acetate <=> Acetate + H+ + Isobutyl alcohol (rxn13216; gapfilling)
NADH + H+ + 2-Methylbutanal <=> NAD + 2-methyl-1-butanol (rxn13222; gapfilling)
NADPH + H+ + 2-Methylbutanal <=> NADP + 2-methyl-1-butanol (rxn13223; gapfilling)
NADH + H+ + 2-methylpropanal <=> NAD + Isobutyl alcohol (rxn13224; gapfilling)
NADPH + H+ + 2-methylpropanal <=> NADP + Isobutyl alcohol (rxn13225; gapfilling)
NADPH + H+ + alpha-Tolualdehyde <=> NADP + 2-phenylethanol (rxn13226; gapfilling)
NADH + O2 + 5,7,24(28)-Ergostatrienol => 2 H2O + NAD + 5,7,22,24(28)-Ergostatetraenol (rxn13234; gapfilling)
NADPH + H+ + 2 N-Formyl-L-tyrosine <=> NADP + N,N-bisformyl-dityrosine (rxn13363; gapfilling)
Acetyl-CoA + Isoamyl alcohol => CoA + Isoamyl acetate (rxn13368; gapfilling)
Acetyl-CoA + 2-methyl-1-butanol => CoA + 2-methylbutyl acetate (rxn13369; gapfilling)
Acetyl-CoA + Isobutyl alcohol => CoA + isobutyl acetate (rxn13370; gapfilling)
Acetyl-CoA + 2-phenylethanol => CoA + Phenethyl acetate (rxn13371; gapfilling)
ATP + Phytate => ADP + 5-PP-InsP5 (rxn13385; conditional)
Pyruvate + H+ + Acetaldehyde => CO2 + ACTN (rxn13394; gapfilling)
NADH + O2 + H+ + Supraene => H2O + NAD + Squalene 2,3-oxide (rxn13399; gapfilling)
L-Tyrosine + 10-Formyltetrahydrofolate <=> H+ + Tetrahydrofolate + N-Formyl-L-tyrosine (rxn13410; gapfilling)
NAD + 3-Hydroxy-2-methyl-butyryl-CoA <=> NADH + 2 H+ + 2-Methylacetoacetyl-CoA (rxn13419; gapfilling)
H2O + H+ + Crotonyl-CoA <=> 3-Hydroxybutyryl-CoA (rxn13420; gapfilling)
NAD + 3-Hydroxybutyryl-CoA <=> NADH + 2 H+ + Acetoacetyl-CoA (rxn13421; gapfilling)
NAD + 3-Hydroxyisobutyrate <=> NADH + H+ + R-Methylmalonate-semialdehyde (rxn13422; gapfilling)
CO2 + Hexacosanoyl-CoA <=> H+ + carboxy hexacosanoyl-CoA (rxn13423; gapfilling)
H2O + Methyl-isoaconitate <=> Methylisocitrate (rxn13424; gapfilling)
H+ + 1-hexadecanoyl-sn-glycerol 3-phosphate + 10methyl stearyoyl-ACP => ACP + 1-2-sn-glycerol-3-phosphate-C16-C19 (rxn13425; gapfilling)
H+ + 1-Acyl-sn-glycerol 3-phosphate (branched C19:0) + 10methyl stearyoyl-ACP => ACP + 1-2-sn-glycerol-3-phosphate-C19-C19 (rxn13426; gapfilling)
Acetyl-CoA + H+ + Butyrate <=> Acetate + Butyrate-Coa (rxn13427; gapfilling)
NAD + Butyrate-Coa <=> NADH + 2 H+ + Crotonyl-CoA (rxn13429; gapfilling)
H2O + cdp diacylglycerol (C16:0, C19:0) <=> CMP + H+ + 1-2-sn-glycerol-3-phosphate-C16-C19 (rxn13430; gapfilling)
H2O + cdp diacylglycerol (C19:0, C19:0) <=> CMP + H+ + 1-2-sn-glycerol-3-phosphate-C19-C19 (rxn13431; gapfilling)
NADPH + H+ + Malonyl-acyl-carrierprotein- + docosanoyl-ACP => H2O + NADP + CO2 + ACP + cis-21-tetracosanoyl-ACP (rxn13432; gapfilling)
NADPH + H+ + Malonyl-acyl-carrierprotein- + eicosanoyl-ACP => H2O + NADP + CO2 + ACP + cis-19-docosanoyl-ACP (rxn13433; gapfilling)
NADPH + H+ + Malonyl-acyl-carrierprotein- + cis-21-C38oyl-ACP => H2O + NADP + CO2 + ACP + cis-21-cis-37--C38oyl-ACP (rxn13434; gapfilling)
NADPH + H+ + Malonyl-acyl-carrierprotein- + cis-19-C40oyl-ACP => H2O + NADP + CO2 + ACP + cis-19-cis-39-C42oyl-ACP (rxn13435; gapfilling)
NADPH + H+ + Malonyl-acyl-carrierprotein- + cis-19-C42oyl-ACP => H2O + NADP + CO2 + ACP + cis-19-cis-41-C44oyl-ACP (rxn13436; gapfilling)
NADPH + H+ + Malonyl-acyl-carrierprotein- + cis-C38oyl-ACP => H2O + NADP + CO2 + ACP + cis-19-cis-37-C38oyl-ACP (rxn13437; gapfilling)
L-Inositol + CDP-1,2-dihexadecanoylglycerol <=> CMP + H+ + phosphatidyl-1D-myo-inositol-C160 (rxn13438; gapfilling)
2 S-Adenosyl-L-methionine + cis-21-cis-37--C52oyl-ACP <=> 2 S-Adenosyl-homocysteine + 2 H+ + alpha-meroacyl-1-ACP-2-cyclopropane-rings (rxn13441; gapfilling)
S-Adenosyl-L-methionine + cis-21-cis-37--C52oyl-ACP <=> S-Adenosyl-homocysteine + H+ + alpha-meroacyl-3-ACP-2-cyclopropane-rings (rxn13442; gapfilling)
S-Adenosyl-L-methionine + keto-meroacid-3-ACP <=> S-Adenosyl-homocysteine + H+ + cis-cyclopropane-keto-meroacid-1-ACP (rxn13443; gapfilling)
S-Adenosyl-L-methionine + cis-37-C58oyl-ACP <=> S-Adenosyl-homocysteine + H+ + cis-cyclopropane-methoxy-meroacid-1-ACP (rxn13444; gapfilling)
S-Adenosyl-L-methionine + 19-keto-cis-39-C59oyl-ACP <=> S-Adenosyl-homocysteine + H+ + trans-cyclopropane-keto-meroacid-1-ACP (rxn13445; gapfilling)
S-Adenosyl-L-methionine + cis-37-C60oyl-ACP <=> S-Adenosyl-homocysteine + H+ + trans-cyclopropane-methoxy-meroacid-1-ACP (rxn13446; gapfilling)
CTP + 1-2-sn-glycerol-3-phosphate-C16-C19 => PPi + H+ + cdp diacylglycerol (C16:0, C19:0) (rxn13447; gapfilling)
CTP + 1-2-sn-glycerol-3-phosphate-C19-C19 => PPi + H+ + cdp diacylglycerol (C19:0, C19:0) (rxn13448; gapfilling)
NADH + NADPH + 2 H+ + Malonyl-acyl-carrierprotein- + eicosanoyl-ACP => H2O + NAD + NADP + CO2 + ACP + docosanoyl-ACP (rxn13451; gapfilling)
9 NADH + 9 NADPH + 18 H+ + 9 Malonyl-acyl-carrierprotein- + cis-19-docosanoyl-ACP => 9 H2O + 9 NAD + 9 NADP + 9 CO2 + 9 ACP + cis-19-C40oyl-ACP (rxn13452; gapfilling)
10 NADH + 10 NADPH + 20 H+ + 10 Malonyl-acyl-carrierprotein- + cis-19-docosanoyl-ACP => 10 H2O + 10 NAD + 10 NADP + 10 CO2 + 10 ACP + cis-19-C42oyl-ACP (rxn13453; gapfilling)
8 NADH + 8 NADPH + 16 H+ + 8 Malonyl-acyl-carrierprotein- + cis-19-docosanoyl-ACP => 8 H2O + 8 NAD + 8 NADP + 8 CO2 + 8 ACP + cis-C38oyl-ACP (rxn13454; gapfilling)
7 NADH + 7 NADPH + 14 H+ + 7 Malonyl-acyl-carrierprotein- + cis-21-tetracosanoyl-ACP => 7 H2O + 7 NAD + 7 NADP + 7 CO2 + 7 ACP + cis-21-C38oyl-ACP (rxn13455; gapfilling)
7 NADH + 7 NADPH + 14 H+ + 7 Malonyl-acyl-carrierprotein- + cis-19-cis-39-C42oyl-ACP => 7 H2O + 7 NAD + 7 NADP + 7 CO2 + 7 ACP + cis-19-cis-39-C56oyl-ACP (rxn13456; gapfilling)
6 NADH + 6 NADPH + 12 H+ + 6 Malonyl-acyl-carrierprotein- + cis-19-cis-41-C44oyl-ACP => 6 H2O + 6 NAD + 6 NADP + 6 CO2 + 6 ACP + cis-19-cis-41-C56oyl-ACP (rxn13457; gapfilling)
8 NADH + 8 NADPH + 16 H+ + 8 Malonyl-acyl-carrierprotein- + cis-19-cis-37-C38oyl-ACP => 8 H2O + 8 NAD + 8 NADP + 8 CO2 + 8 ACP + cis-19-cis-37-C56oyl-ACP (rxn13458; gapfilling)
6 NADH + 6 NADPH + 12 H+ + 6 Malonyl-acyl-carrierprotein- + cis-21-cis-37--C38oyl-ACP => 6 H2O + 6 NAD + 6 NADP + 6 CO2 + 6 ACP + cis-21-cis-37--C52oyl-ACP (rxn13459; gapfilling)
8 NADH + 8 NADPH + 16 H+ + 8 Malonyl-acyl-carrierprotein- + cis-19-cis-39-C42oyl-ACP => 8 H2O + 8 NAD + 8 NADP + 8 CO2 + 8 ACP + cis-19-cis-39-C58oyl-ACP (rxn13460; gapfilling)
9 NADH + 9 NADPH + 18 H+ + 9 Malonyl-acyl-carrierprotein- + cis-19-cis-37-C38oyl-ACP => 9 H2O + 9 NAD + 9 NADP + 9 CO2 + 9 ACP + cis-19-cis-37-C58oyl-ACP (rxn13461; gapfilling)
AMP + 2 H+ + alpha-meroacyl-1-ACP-2-cyclopropane-rings => ACP + alpha-meroacyl-1-AMP (rxn13462; gapfilling)
AMP + 2 H+ + cis-39-C58oyl-ACP => ACP + cis-39-C58oyl-AMP (rxn13463; gapfilling)
AMP + 2 H+ + alpha-meroacyl-3-ACP-2-cyclopropane-rings => ACP + alpha-meroacyl-3-AMP (rxn13464; gapfilling)
AMP + 2 H+ + cis-cyclopropane-methoxy-meroacid-1-ACP => ACP + cis-cyclopropane-methoxy-meroacid-1-AMP (rxn13465; gapfilling)
AMP + 2 H+ + trans-cyclopropane-methoxy-meroacid-1-ACP => ACP + trans-cyclopropane-methoxy-meroacid-1-AMP (rxn13466; gapfilling)
AMP + 2 H+ + keto-meroacid-3-ACP => ACP + keto-meroacid-3-AMP (rxn13467; gapfilling)
AMP + 2 H+ + cis-cyclopropane-keto-meroacid-1-ACP => ACP + cis-cyclopropane-keto-meroacid-1-AMP (rxn13468; gapfilling)
AMP + 2 H+ + trans-cyclopropane-keto-meroacid-1-ACP => ACP + trans-cyclopropane-keto-meroacid-1-AMP (rxn13469; gapfilling)
AMP + 2 H+ + keto-meroacid-2-ACP => ACP + keto-meroacid-2-AMP (rxn13470; gapfilling)
AMP + 2 H+ + methoxy-meroacyl-ACP-2 => ACP + methoxy-meroacyl-AMP-2 (rxn13471; gapfilling)
2 NADPH + 3 H+ + D-methylmalonyl-CoA + tri-methyl behenic acid => H2O + 2 NADP + CoA + CO2 + tetra-methyl-lignoceric-acid (rxn13473; gapfilling)
2 NADPH + 3 H+ + D-methylmalonyl-CoA + tetra-methyl-lignoceric-acid => H2O + 2 NADP + CoA + CO2 + penta-methyl hexacosanoate (rxn13474; gapfilling)
2 NADPH + 3 H+ + D-methylmalonyl-CoA + di-methyl behenic acid => H2O + 2 NADP + CoA + CO2 + tri-methyl-lignoceric-acid-TB (rxn13475; gapfilling)
2 NADPH + 3 H+ + D-methylmalonyl-CoA + tri-methyl-lignoceric-acid-TB => H2O + 2 NADP + CoA + CO2 + tetra-methyl hexacosanoate (rxn13476; gapfilling)
S-Adenosyl-L-methionine + 19-keto-cis-41-C57oyl-ACP <=> S-Adenosyl-homocysteine + H+ + keto-meroacid-2-ACP (rxn13479; gapfilling)
S-Adenosyl-L-methionine + cis-41-C58oyl-ACP <=> S-Adenosyl-homocysteine + H+ + methoxy-meroacyl-ACP-2 (rxn13480; gapfilling)
H2O + S-Adenosyl-L-methionine + cis-19-cis-39-C56oyl-ACP <=> S-Adenosyl-homocysteine + H+ + cis-39-C57oyl-ACP (rxn13481; gapfilling)
H2O + S-Adenosyl-L-methionine + cis-19-cis-41-C56oyl-ACP <=> S-Adenosyl-homocysteine + H+ + cis-41-C57oyl-ACP (rxn13482; gapfilling)
NAD + cis-39-C57oyl-ACP <=> NADH + H+ + keto-meroacid-3-ACP (rxn13483; gapfilling)
NAD + cis-41-C57oyl-ACP <=> NADH + H+ + 19-keto-cis-41-C57oyl-ACP (rxn13484; gapfilling)
H2O + S-Adenosyl-L-methionine + cis-19-cis-39-C58oyl-ACP <=> S-Adenosyl-homocysteine + H+ + cis-39-C59oyl-ACP (rxn13485; gapfilling)
NAD + cis-39-C59oyl-ACP <=> NADH + H+ + 19-keto-cis-39-C59oyl-ACP (rxn13486; gapfilling)
ATP + 2 NADP + 3 O2 + 2 L-Lysine + L-Serine + SALC + (R)-3-Hydroxybutanoate + Octanoyl-CoA => 5 H2O + 2 NADPH + ADP + Phosphate + CoA + CO2 + 4 H+ + carboxymycobactin-T--R8-carbon--final-carbon-is-carboxyl-group (rxn13487; gapfilling)
Methyl-Citrate <=> H2O + Methyl-isoaconitate (rxn13488; gapfilling)
H2O + Oxaloacetate + Propionyl-CoA => CoA + H+ + Methyl-Citrate (rxn13489; gapfilling)
H2O + S-Adenosyl-L-methionine + cis-19-cis-37-C56oyl-ACP <=> S-Adenosyl-homocysteine + H+ + cis-37-C57oyl-ACP (rxn13490; gapfilling)
S-Adenosyl-L-methionine + cis-37-C57oyl-ACP <=> S-Adenosyl-homocysteine + H+ + cis-37-C58oyl-ACP (rxn13491; gapfilling)
S-Adenosyl-L-methionine + cis-41-C57oyl-ACP <=> S-Adenosyl-homocysteine + H+ + cis-41-C58oyl-ACP (rxn13492; gapfilling)
S-Adenosyl-L-methionine + cis-39-C57oyl-ACP <=> S-Adenosyl-homocysteine + H+ + cis-39-C58oyl-ACP (rxn13493; gapfilling)
H2O + S-Adenosyl-L-methionine + cis-19-cis-37-C58oyl-ACP <=> S-Adenosyl-homocysteine + H+ + cis-37-C59oyl-ACP (rxn13494; gapfilling)
S-Adenosyl-L-methionine + cis-37-C59oyl-ACP <=> S-Adenosyl-homocysteine + H+ + cis-37-C60oyl-ACP (rxn13495; gapfilling)
NAD + CoA + R-Methylmalonate-semialdehyde <=> NADH + CO2 + Propionyl-CoA (rxn13496; gapfilling)
H2O + phosphatidyl-1D-myo-inositol-C160 <=> H+ + Inositol 1-phosphate + 1,2-Diacyl-sn-glycerol dihexadecanoyl (rxn13518; gapfilling)
H+ + alpha-meroacyl-1-mycolate + Polyprenyl-mannose <=> H2O + alpha-meroacyl-1-mycolate-ppm (rxn13520; gapfilling)
H+ + keto-meroacid-3-mycolate + Polyprenyl-mannose <=> H2O + keto-meroacid-3-mycolate-ppm (rxn13521; gapfilling)
H+ + alpha-meroacyl-3-mycolate + Polyprenyl-mannose <=> H2O + alpha-meroacyl-3-mycolate-ppm (rxn13522; gapfilling)
H+ + cis-cyclopropane-methoxy-meroacid-1-mycolate + Polyprenyl-mannose <=> H2O + cis-cyclopropane-methoxy-meroacid-1-mycolate-ppm (rxn13523; gapfilling)
H+ + Polyprenyl-mannose + trans-cyclopropane-methoxy-meroacid-1-mycolate <=> H2O + trans-cyclopropane-methoxy-meroacid-1-mycolate-ppm (rxn13524; gapfilling)
H+ + methoxy-meroacid-2-mycolate + Polyprenyl-mannose <=> H2O + methoxy-meroacid-2-mycolate-ppm (rxn13525; gapfilling)
H+ + methoxy-meroacid-3-mycolate + Polyprenyl-mannose <=> H2O + methoxy-meroacid-3-mycolate-ppm (rxn13526; gapfilling)
H+ + cis-cyclopropane-keto-meroacid-1-mycolate + Polyprenyl-mannose <=> H2O + cis-cyclopropane-keto-meroacid-1-mycolate-ppm (rxn13527; gapfilling)
H+ + Polyprenyl-mannose + trans-cyclopropane-keto-meroacid-1-mycolate <=> H2O + trans-cyclopropane-keto-meroacid-1-mycolate-ppm (rxn13528; gapfilling)
H+ + keto-meroacid-2-mycolate + Polyprenyl-mannose <=> H2O + keto-meroacid-2-mycolate-ppm (rxn13529; gapfilling)
alpha1-trehalose-monomyclolate + cis-methoxy1-trehalose-monomyclolate <=> TRHL + trehalose-dimycolate--alpha-mycolate--methoxymycolate-tdm1 (rxn13533; gapfilling)
alpha1-trehalose-monomyclolate + trans-methoxy-1-trehalose-monomyclolate <=> TRHL + trehalose-dimycolate--alpha-mycolate--methoxymycolate-tdm2 (rxn13534; gapfilling)
alpha1-trehalose-monomyclolate + cis-keto1-trehalose-monomyclolate <=> TRHL + trehalose-dimycolate--alpha-mycolate--ketomycolate-tdm3 (rxn13535; gapfilling)
alpha1-trehalose-monomyclolate + trans-keto-1-trehalose-monomyclolate <=> TRHL + trehalose-dimycolate--alpha-mycolate--methoxymycolate-tdm4 (rxn13536; gapfilling)
TRHL + trehalose-dimycolate--alpha-mycolate--methoxymycolate-tdm1 + trehalose-dimycolate--alpha-mycolate--methoxymycolate-tdm2 <=> 2 H2O + tetramycolyl-hexaarabinoside--tdm1--tdm2-tre---Mtb (rxn13537; gapfilling)
TRHL + trehalose-dimycolate--alpha-mycolate--methoxymycolate-tdm1 + trehalose-dimycolate--alpha-mycolate--ketomycolate-tdm3 <=> 2 H2O + tetramycolyl-hexaarabinoside--tdm1--tdm3--tre---Mtb (rxn13538; gapfilling)
TRHL + trehalose-dimycolate--alpha-mycolate--methoxymycolate-tdm1 + trehalose-dimycolate--alpha-mycolate--methoxymycolate-tdm4 <=> 2 H2O + tetramycolyl-hexaarabinoside--tdm1--tdm4--tre---Mtb (rxn13539; gapfilling)
TRHL + trehalose-dimycolate--alpha-mycolate--methoxymycolate-tdm2 + trehalose-dimycolate--alpha-mycolate--ketomycolate-tdm3 <=> 2 H2O + tetramycolyl-hexaarabinoside--tdm2--tdm3--tre---Mtb (rxn13540; gapfilling)
TRHL + trehalose-dimycolate--alpha-mycolate--methoxymycolate-tdm2 + trehalose-dimycolate--alpha-mycolate--methoxymycolate-tdm4 <=> 2 H2O + tetramycolyl-hexaarabinoside--tdm2--tdm4--tre---Mtb (rxn13541; gapfilling)
TRHL + trehalose-dimycolate--alpha-mycolate--ketomycolate-tdm3 + trehalose-dimycolate--alpha-mycolate--methoxymycolate-tdm4 <=> 2 H2O + tetramycolyl-hexaarabinoside--tdm3--tdm4--tre---Mtb (rxn13542; gapfilling)
H2O + alpha1-trehalose-monomyclolate-phosphate => Phosphate + H+ + alpha1-trehalose-monomyclolate (rxn13549; gapfilling)
H2O + cis-methoxy1-trehalose-monomyclolate-phosphate => Phosphate + H+ + cis-methoxy1-trehalose-monomyclolate (rxn13550; gapfilling)
H2O + trans-methoxy-1-trehalose-monomyclolate-phosphate => Phosphate + H+ + trans-methoxy-1-trehalose-monomyclolate (rxn13551; gapfilling)
H2O + cis-keto1-trehalose-monomyclolate-phosphate => Phosphate + H+ + cis-keto1-trehalose-monomyclolate (rxn13552; gapfilling)
H2O + trans-keto-1-trehalose-monomyclolate-phosphate => Phosphate + H+ + trans-keto-1-trehalose-monomyclolate (rxn13553; gapfilling)
H+ + Trehalose 6-phosphate + alpha-meroacyl-1-mycolate-ppm <=> alpha1-trehalose-monomyclolate-phosphate + Polyprenyl-mannose (rxn13554; gapfilling)
H+ + Trehalose 6-phosphate + cis-cyclopropane-methoxy-meroacid-1-mycolate-ppm <=> cis-methoxy1-trehalose-monomyclolate-phosphate + Polyprenyl-mannose (rxn13555; gapfilling)
H+ + Trehalose 6-phosphate + trans-cyclopropane-methoxy-meroacid-1-mycolate-ppm <=> Polyprenyl-mannose + trans-methoxy-1-trehalose-monomyclolate-phosphate (rxn13556; gapfilling)
H+ + Trehalose 6-phosphate + cis-cyclopropane-keto-meroacid-1-mycolate-ppm <=> cis-keto1-trehalose-monomyclolate-phosphate + Polyprenyl-mannose (rxn13557; gapfilling)
H+ + Trehalose 6-phosphate + trans-cyclopropane-keto-meroacid-1-mycolate-ppm <=> Polyprenyl-mannose + trans-keto-1-trehalose-monomyclolate-phosphate (rxn13558; gapfilling)
2 H+ + Nitrite + 3 Ubiquinol-8 <=> 2 H2O + NH3 + 3 Ubiquinone-8 (rxn13647; gapfilling)
2 H+ + Nitrite + 3 Menaquinol 8 <=> 2 H2O + NH3 + 3 Menaquinone 8 (rxn13648; gapfilling)
H2O + 5'-Deoxyadenosine <=> Adenine + 5-Deoxy-D-ribose (rxn13649; gapfilling)
S-Adenosyl-L-methionine + 2dmmq7 <=> S-Adenosyl-homocysteine + H+ + Menaquinone 7 (rxn13661; gapfilling)
S-Adenosyl-L-methionine + Menaquinone 7 <=> S-Adenosyl-homocysteine + H+ + methylmenaquinone 7 (rxn13662; gapfilling)
6 NADPH + 6 H+ + 3 Malonyl-acyl-carrierprotein- + Iso-C7:0 ACP => 3 H2O + 6 NADP + 3 CO2 + 3 ACP + Iso-C13:0 ACP (rxn13666; gapfilling)
8 NADPH + 8 H+ + 4 Malonyl-acyl-carrierprotein- + Iso-C6:0 ACP => 4 H2O + 8 NADP + 4 CO2 + 4 ACP + Iso-C14:0 ACP (rxn13667; gapfilling)
8 NADPH + 8 H+ + 4 Malonyl-acyl-carrierprotein- + Iso-C7:0 ACP => 4 H2O + 8 NADP + 4 CO2 + 4 ACP + iso-C15:0 ACP (rxn13668; gapfilling)
10 NADPH + 10 H+ + 5 Malonyl-acyl-carrierprotein- + Fatty Acid (n-C5:0 ACP) => 5 H2O + 10 NADP + 5 CO2 + 5 ACP + pentadecanoyl-ACP (n-C15:0ACP) (rxn13669; gapfilling)
10 NADPH + 10 H+ + 5 Malonyl-acyl-carrierprotein- + Iso-C6:0 ACP => 5 H2O + 10 NADP + 5 CO2 + 5 ACP + Iso-C16:0 ACP (rxn13671; gapfilling)
10 NADPH + 10 H+ + 5 Malonyl-acyl-carrierprotein- + Iso-C7:0 ACP => 5 H2O + 10 NADP + 5 CO2 + 5 ACP + Iso-C17:0 ACP (rxn13672; gapfilling)
12 NADPH + 12 H+ + 6 Malonyl-acyl-carrierprotein- + Fatty Acid (n-C5:0 ACP) => 6 H2O + 12 NADP + 6 CO2 + 6 ACP + heptadecanoyl-ACP (n-C17:0ACP) (rxn13673; gapfilling)
S-Dihydroorotate + Menaquinone 7 <=> Orotate + mql7 (rxn13690; gapfilling)
S-Dihydroorotate + methylmenaquinone 7 <=> Orotate + methymenaquinol 7 (rxn13691; gapfilling)
Dodecanoyl-ACP + Kdo8N-lipid IV(A) => ACP + Kdo8N-lipid IV(A) with laurate (rxn13695; gapfilling)
Myristoyl-ACP + Kdo8N-lipid IV(A) with laurate => ACP + Kdo8N-lipid (A) (rxn13696; gapfilling)
Glycerol-3-phosphate + methylmenaquinone 7 <=> Glycerone-phosphate + methymenaquinol 7 (rxn13709; gapfilling)
Butyryl-CoA + 4-Hydroxybutanoate <=> Butyrate + 4-Hydroxybutyryl-CoA (rxn13713; gapfilling)
D-Lactate + Menaquinone 7 <=> Pyruvate + mql7 (rxn13717; gapfilling)
D-Lactate + methylmenaquinone 7 <=> Pyruvate + methymenaquinol 7 (rxn13718; gapfilling)
L-Lactate + Menaquinone 7 <=> Pyruvate + mql7 (rxn13719; gapfilling)
L-Lactate + methylmenaquinone 7 <=> Pyruvate + methymenaquinol 7 (rxn13720; gapfilling)
NADH + H+ + methylmenaquinone 7 <=> NAD + methymenaquinol 7 (rxn13728; gapfilling)
H+ + Riboflavin <=> Dimethylbenzimidazole + Unknown Product (rxn13731; gapfilling)
L-Proline + Ubiquinone-8 => H+ + 1-Pyrroline-5-carboxylate + Ubiquinol-8 (rxn13741; conditional)
  requires: Proline dehydrogenase (EC 1.5.5.2)
L-Aspartate + Menaquinone 7 <=> H+ + Iminoaspartate + mql7 (rxn13760; gapfilling)
L-Aspartate + methylmenaquinone 7 <=> H+ + Iminoaspartate + methymenaquinol 7 (rxn13761; gapfilling)
DMAP => Phosphate + Isoprene (rxn13774; gapfilling)
Formate + Oxidizedferredoxin => CO2 + H+ + Reducedferredoxin (rxn13775; gapfilling)
H2O + O2 + 1,3-Propanediamine => NH3 + H2O2 + H+ + 3-aminopropanaldehyde (rxn13786; gapfilling)
H2O + NAD + 3-aminopropanaldehyde <=> NADH + H+ + beta-Alanine (rxn13795; gapfilling)
Pyridoxal phosphate + L-Glutamate <=> 2-Oxoglutarate + Pyridoxamine phosphate (rxn13803; gapfilling)
Acetyl-ACP + Epimerized Alginate Dimer => ACP + Acetylated Alginate (rxn13806; gapfilling)
3 (2,3-Dihydroxybenzoyl)adenylate + 3 (L-Seryl)adenylate <=> 6 AMP + 9 H+ + Enterobactin (rxn13827; conditional)
  requires: 4'-phosphopantetheinyl transferase entD (EC 2.7.8.-) AND 4'-phosphopantetheinyl transferase (EC 2.7.8.-) [enterobactin] siderophore
Undecaprenylphosphate + UDP-N-acetyl fucosamine <=> UMP + Fuc2NAc-PP-Undecaprenyl (rxn13833; gapfilling)
NAD + Palmitoyl-ACP <=> NADH + H+ + Hexadecenoyl-ACP (rxn13838; gapfilling)
R-3-hydroxypalmitoyl-acyl-carrierprotein- <=> H2O + Hexadecenoyl-ACP (rxn13840; gapfilling)
H+ + Anthranilate + 3-oxodecanoyl-acp => H2O + CO2 + ACP + 2-heptyl-4-quinolone (rxn13841; gapfilling)
HMA <=> H2O + Tetradecenoyl-ACP (rxn13846; gapfilling)
Acetyl-CoA + Glycine + H2 => CoA + L-Threonine (rxn13847; gapfilling)
NADH + 2 H+ + Tetradecenoyl-ACP <=> NAD + Myristoyl-ACP (rxn13850; gapfilling)
2 Dodecanoyl-ACP + Pseudomonas aeruginosa Lipid A precursor => 2 ACP + Pseudomonas aeruginosa Lipid A (rxn13873; gapfilling)
ribose-5-phosphate <=> Formate + H+ + 3-4-dihydroxy-2-butanone4-phosphate (rxn13905; gapfilling)
H2O + FAD + H+ + Spermidine <=> 4-Aminobutanal + 1,3-Propanediamine + FADH2 (rxn13906; gapfilling)
Acetyl-ACP + UDP-N-acetyl-D-mannosamine (2NAc3N) acid => ACP + UDP-N-acetyl-D-manosamine (2NAc3NAc) acid (rxn13913; gapfilling)
O2 + FADH2 + 2-heptyl-4-quinolone => H2O + FAD + H+ + 2-heptyl-3-hydroxy-4-quinolone (rxn13925; gapfilling)
Isopentenyldiphosphate + ditrans,hexacis-Nonaprenyl diphosphate => PPi + 3 H+ + all trans Decaprenyl diphosphate (rxn13957; conditional)
  requires: Undecaprenyl diphosphate synthase (EC 2.5.1.31)
2 NADPH + 2 O2 + 2 H+ + L-Tyrosine => 3 H2O + 2 NADP + CO2 + (Z)-4-Hydroxyphenylacetaldehyde-oxime (rxn13966; conditional)
UDP-glucose + 2-Coumarate <=> UDP + beta-D-Glucosyl-2-coumarate (rxn13978; gapfilling)
ATP + N-Acetyl-D-glucosamine => ADP + H+ + N-Acetyl-D-glucosamine1-phosphate (rxn13990; conditional)
Isopentenyldiphosphate + ditrans,pentacis-Octaprenyl diphosphate => PPi + H+ + ditrans,hexacis-Nonaprenyl diphosphate (rxn14011; conditional)
  requires: Undecaprenyl diphosphate synthase (EC 2.5.1.31)
Glycerol-3-phosphate + Q <=> Glycerone-phosphate + QH2 (rxn14017; conditional)
2 NADP + Aniline + p-Amino-N,N-dimethylaniline <=> 2 NADPH + 2 H+ + Methyl yellow (rxn14023; conditional)
  requires: Azoreductase (EC 1.7.1.6) OR Azoreductase
H2O + ADP-D-ribosyl-[dinitrogen reductase] <=> ADPribose + [Dinitrogen reductase] (rxn14034; conditional)
Isopentenyldiphosphate + ditrans,tetracis-Heptaprenyl diphosphate => PPi + H+ + ditrans,pentacis-Octaprenyl diphosphate (rxn14040; conditional)
  requires: Undecaprenyl diphosphate synthase (EC 2.5.1.31)
NADPH + O2 + H+ + 7alpha-Hydroxycholest-4-en-3-one => H2O + NADP + 4-Cholesten-7alpha,12alpha-diol-3-one (rxn14052; gapfilling)
NADP + L-Sorbosonate <=> NADPH + H+ + 2,5-diketo-D-gluconate (rxn14063; gapfilling)
O2 + 2 o-Aminophenol => 2 H2O + 2 1,2-Benzoquinone monoimine (rxn14084; conditional)
H+ + Malonate + Acetyl-ACP <=> Acetate + Malonyl-acyl-carrierprotein- (rxn14087; conditional)
DMAPP + Leachianone G => PPi + H+ + Sophoraflavanone G (rxn14090; conditional)
ADP + Sucrose <=> D-Fructose + ADPglucose (rxn14104; conditional)
dTDP-4-oxo-2,6-dideoxy-D-glucose <=> dTDP-4-oxo-2,6-dideoxy-L-mannose (rxn14112; conditional)
FAD + H+ + GLCN <=> FADH2 + 2-Keto-D-gluconic acid (rxn14117; gapfilling)
Acetyl-CoA + Aniline => CoA + Acetanilide (rxn14131; gapfilling)
H2O + cdiGMP <=> H+ + 5'-Phosphoguanylyl(3'->5')guanosine (rxn14146; conditional)
  requires: c-di-GMP phosphodiesterase (EC 3.1.4.52) => PdeL OR c-di-GMP phosphodiesterase (EC 3.1.4.52) => PdeC OR c-di-GMP phosphodiesterase (EC 3.1.4.52) => PdeI OR c-di-GMP phosphodiesterase (EC 3.1.4.52) => PdeH OR c-di-GMP phosphodiesterase (EC 3.1.4.52) => PdeA OR c-di-GMP phosphodiesterase (EC 3.1.4.52) => PdeD OR c-di-GMP phosphodiesterase (EC 3.1.4.52) => biofilm repressor MbaM OR c-di-GMP phosphodiesterase (EC 3.1.4.52) => PdeK OR c-di-GMP phosphodiesterase (EC 3.1.4.52) => Heme-regulated, oxygen sensor PdeO OR c-di-GMP phosphodiesterase (EC 3.1.4.52) => PdeR
NADP + L-Idonate <=> NADPH + H+ + L-Sorbosonate (rxn14148; gapfilling)
NADPH + 2 Oxidizedferredoxin => NADP + H+ + 2 Reducedferredoxin (rxn14159; conditional)
  requires: Ferredoxin--NADP(+) reductase (EC 1.18.1.2) OR Ferredoxin / Ferredoxin--NADP(+) reductase, actinobacterial (eukaryote-like) type (EC 1.18.1.2)
NADP + GLCN <=> NADPH + H+ + 2-Keto-D-gluconic acid (rxn14160; gapfilling)
H2O + 2-Aminobut-2-enoate <=> NH3 + 2-Oxobutyrate (rxn14167; conditional)
H2O + Nitrite + 2 Cytochrome c3+ <=> 2 H+ + 2 Cytochrome c2+ + Nitrate (rxn14173; conditional)
O2 + 2 Nitrite => 2 Nitrate (rxn14184; gapfilling)